Reaction: 1-Phosphatidyl-1D-myo-inositol 4,5-bisphosphate(16:1(9Z)/18:2(9Z,12Z)) (MNXM1093652) + H2O (WATER) = 1-Phosphatidyl-1D-myo-inositol 4-phosphate(16:1(9Z)/18:2(9Z,12Z)) (MNXM1093670) + phosphate (MNXM9)
Not balanced or not checked.
Compounds:
- 1-Phosphatidyl-1D-myo-inositol 4,5-bisphosphate(16:1(9Z)/18:2(9Z,12Z)) (MNXM1093652; biggM:pail45p1619Z182n6)
- H2O (WATER; mnx:WATER), H2O, charge 0, SMILES [H]O[H]
- 1-Phosphatidyl-1D-myo-inositol 4-phosphate(16:1(9Z)/18:2(9Z,12Z)) (MNXM1093670; biggM:pail4p1619Z182n6)
- phosphate (MNXM9; chebi:43474), HO4P, charge -2, SMILES [H]OP(=O)([O-])[O-]

The same reaction in each source database:
- BiGG: Phosphate + 1-Phosphatidyl-1D-myo-inositol 4-phosphate(16:1(9Z)/18:2(9Z,12Z)) = H2O H2O + 1-Phosphatidyl-1D-myo-inositol 4,5-bisphosphate(16:1(9Z)/18:2(9Z,12Z))

Names: Phosphatidylinositol-4-phosphate 5-phosphatase (16:1(9Z)/18:2(9Z,12Z))

Source identifiers: BiGG PIP5P_HDE_LNA_c
MetaNetX MNXR160807
